mocetinostat
Mus musculus, Comparative Toxicogenomics Database, MeSH C523184

Interactions in context:
- mocetinostat inhibits the reaction [enterotoxin B, staphylococcal results in increased expression of CD69 protein] (PMID 24200994)
- mocetinostat inhibits the reaction [enterotoxin B, staphylococcal results in increased secretion of IFNG protein] (PMID 24200994)
- mocetinostat inhibits the reaction [enterotoxin B, staphylococcal results in increased secretion of IL2 protein] (PMID 24200994)
- mocetinostat inhibits the reaction [enterotoxin B, staphylococcal results in increased secretion of IL6 protein] (PMID 24200994)
- mocetinostat inhibits the reaction [enterotoxin B, staphylococcal results in increased secretion of TNF protein] (PMID 24200994)

Effects on cell and tissue processes:
- mocetinostat inhibits the reaction [enterotoxin B, staphylococcal affects positive regulation of interleukin-2 production], in Spleen, T-Lymphocytes, Cells, Cultured (PMID 24200994)
- mocetinostat inhibits the reaction [enterotoxin B, staphylococcal affects positive regulation of interleukin-6 production], in Spleen, T-Lymphocytes, Cells, Cultured (PMID 24200994)
- mocetinostat inhibits the reaction [enterotoxin B, staphylococcal affects positive regulation of T cell activation], in Spleen, T-Lymphocytes, Cells, Cultured (PMID 24200994)
- mocetinostat inhibits the reaction [enterotoxin B, staphylococcal affects positive regulation of T cell cytokine production], in Spleen, T-Lymphocytes, Cells, Cultured (PMID 24200994)
- mocetinostat inhibits the reaction [enterotoxin B, staphylococcal affects positive regulation of tumor necrosis factor production], in Spleen, T-Lymphocytes, Cells, Cultured (PMID 24200994)
- mocetinostat inhibits the reaction [enterotoxin B, staphylococcal affects positive regulation of type II interferon production], in Spleen, T-Lymphocytes, Cells, Cultured (PMID 24200994)
